Subunit: IL15RA
Organism: Homo sapiens

Complexes listed under this subunit:
IL15 x2, IL15RA x2 [PDB, hu.MAP3; PDB:2z3r, PDB:2z3q]